Organism: Homo sapiens
Source: CORUM
Cell line: in vitro
Purification: two hybrid
Reference: PMID 10866662

Subunits (2):
- NCOA6 (nuclear receptor coactivator 6): Nuclear receptor coactivator 6
- VDR (vitamin D receptor): Vitamin D3 receptor

Complex: NCOA6-VDR complex
Formation of the NCOA6-VDR complex is greatly enhanced by its cognate ligand vitamin D3.
Synonyms: NRC-VDR complex
Functions: nucleus; positive regulation of DNA-templated transcription; cellular response to vitamin D
Drugs: Using CAT reporter gene experiments in HeLa cells, it was shown that vitamin D3 increases the activity of the NCOA6-VDR complex (PMID: 10866662).
